Organism: Escherichia coli K-12

## Subunits
Glutamine transport ATP-binding protein glnQ (glnQ, UniProt P10346), 2 copies. Involved in nucleotide binding. Part of the binding-protein-dependent transport system for glutamine. Probably responsible for energy coupling to the transport system.
Glutamine transport system permease protein glnP (glnP, UniProt P0AEQ6), 2 copies. Involved in transporter activity. Part of the binding-protein-dependent transport system for glutamine; probably responsible for the translocation of the substrate across the membrane.
Glutamine-binding periplasmic protein (glnH, UniProt P0AEQ3). Involved in a glutamine-transport system GlnHPQ.

## Reactions catalysed
Adenosine triphosphate + Ammonia + L-Glutamic acid => Adenosine diphosphate + Hydrogen Ion + Phosphate + L-Glutamine

## Transport
L-Glutamine [Periplasmic Space] + Adenosine triphosphate [Cytosol] + Water [Cytosol] => Adenosine diphosphate [Cytosol] + Phosphate [Cytosol] + Hydrogen Ion [Cytosol] + L-Glutamine [Cytosol]; enzyme in Inner Membrane
L-Glutamine [Periplasm] + Adenosine triphosphate [Cytosol] + Water [Cytosol] => L-Glutamine [Cytosol] + Adenosine diphosphate [Cytosol] + Hydrogen Ion [Cytosol] + Phosphate [Cytosol]; enzyme in Inner Membrane
L-Glutamine [Periplasm] + Adenosine triphosphate [Cytosol] + Water [Cytosol] => L-Glutamine [Cytosol] + Adenosine triphosphate [Cytosol] + Hydrogen Ion [Cytosol] + Phosphate [Cytosol]; enzyme in Inner Membrane

Enzyme or complex: glutamine ABC transporter